Relations of Homo sapiens DRG2 in Comparative Toxicogenomics Database, through Pathway Commons
This database curates links between chemicals and genes. Its gene-to-gene pairs are inferred by rule, often only because both genes are linked to the same chemical, so the cited papers may not show a direct effect.

DRG2 has its expression controlled by INS [PMID 28628672].
DRG2 is affected by 14-Deoxy-11,12-didehydroandrographolide [PMID 22101062]; 17beta-estradiol [PMID 16705744]; 2,2',4,4'-Tetrabromodiphenyl ether [PMID 31675489]; 2,4,6-tribromophenol [PMID 31675489]; 2,4-dibromophenyl 2,4,6-tribromophenyl ether [PMID 31675489]; 3-isobutyl-1-methyl-7H-xanthine [PMID 28628672]; N(alpha)-methyl-L-tryptophan [PMID 31054353]; Selenium [PMID 19244175]; Vitamin E [PMID 19244175]; acrylamide [PMID 32763439]; aristolochic acid A [PMID 33212167]; benzo[a]pyrene [PMID 27901495]; bisphenol A [PMID 31675489]; bisphenol F [PMID 28628672]; decabromodiphenyl ether [PMID 31675489]; dexamethasone [PMID 28628672]; doxorubicin [PMID 29803840]; genistein [PMID 16705744]; indometacin [PMID 28628672]; ivermectin [PMID 32959892]; quercetin [PMID 15309432]; ribonucleotide; temozolomide [PMID 31758290].